AMP biosynthesis via de novo pathway in Legionella pneumophila (strain Corby)

Class: Purine metabolism

Sub-pathway: AMP from IMP
Step 1 of 2: Adenylosuccinate synthetase, gene purA (LPC_2858), UniProt A5IHA9, EC 6.3.4.4
  IMP + L-aspartate + GTP = N(6)-(1,2-dicarboxyethyl)-AMP + GDP + phosphate + 2 H(+) [RHEA:15753]
  Cofactors: Mg(2+)
  Location: Cytoplasm
  Evidence for the pathway: by sequence model
Step 2 of 2: Adenylosuccinate lyase, gene purB (LPC_2494), UniProt A5IGB3, EC 4.3.2.2
  N(6)-(1,2-dicarboxyethyl)-AMP => fumarate + AMP [RHEA:16853]
  (2S)-2-[5-amino-1-(5-phospho-beta-D-ribosyl)imidazole-4-carboxamido]succinate => 5-amino-1-(5-phospho-beta-D-ribosyl)imidazole-4-carboxamide + fumarate [RHEA:23920]
